A biochemical reaction

Equation:
(2-Aminobenzoyl)acetyl-CoA + H2O <=> (2-Aminobenzoyl)acetate + CoA

Compounds:
  H2O (C00001, H2O)
  CoA (C00010, C21H36N7O16P3S)
  (2-Aminobenzoyl)acetyl-CoA (C21452, C30H43N8O18P3S)
  (2-Aminobenzoyl)acetate (C21453, C9H9NO3)

Substrate-product pairs:
  (2-Aminobenzoyl)acetyl-CoA / (2-Aminobenzoyl)acetate (RC00014)

Pathways:
  Phenazine biosynthesis (map00405)
  Biosynthesis of secondary metabolites (map01110)

The reaction described above: 2-aminobenzoylacetyl-CoA hydrolase
KEGG reaction R11542

Enzymes:
  2-aminobenzoylacetyl-CoA thioesterase (EC 3.1.2.32)

Orthologs:
  2-aminobenzoylacetyl-CoA thioesterase (pqsE, K20257)

Cross-references:
  RHEA: 49447
